Caption: Examples to illustrate how changes in the partitioning of respiratory electron flow between cyt oxidase and AOX can act to maintain metabolic homeostasis. This could include homeostasis of the (a) carbon status, (b) redox status and (c) energy status of the plant cell. See the text (Section 3) for discussion of these examples.
Paper: Alternative Oxidase: A Mitochondrial Respiratory Pathway to Maintain Metabolic and Signaling Homeostasis during Abiotic and Biotic Stress in Plants. Greg C. Vanlerberghe. Int J Mol Sci. 2013 Apr;14(4):6805-6847. PMC3645666, F3
Pathway figure: Examples to illustrate how changes in the partitioning of respiratory electron flow between cyt oxidase and AOX can act to maintain metabolic homeostasis
